# Desmosterolosis (SMP0000386, PW000097)

Organism: Homo sapiens
Category: Metabolite Pathway / Disease

## Description
Desmosterolosis is caused by a mutation in the DHCR24 gene, which codes for the enzyme 24-dehydrocholesterol reductase, which catalyzes the reduction of the delta-24 double bond of sterol intermediates. A defect in 24-dehydrocholesterol reductase causes accumulation of desmosterol in plasma. Symptoms include cleft palate, clubfoot, dysmorphism, mental and motor retardation, and speech development.

## Reactions
1. 2 Acetyl-CoA <=> Acetoacetyl-CoA + Coenzyme A; catalyst: Acetyl-CoA acetyltransferase, cytosolic (ACAT2); EC 2.3.1.9; in Cytoplasm
2. Water + Acetoacetyl-CoA + Acetyl-CoA => 3-Hydroxy-3-methylglutaryl-CoA + Coenzyme A; in Cytoplasm
3. 3-Hydroxy-3-methylglutaryl-CoA + NADPH => NADP + Mevalonic acid + Coenzyme A; catalyst: 3-hydroxy-3-methylglutaryl-coenzyme A reductase (HMGCR); EC 1.1.1.34; in Endoplasmic Reticulum
4. Adenosine triphosphate + Mevalonic acid => Mevalonic acid-5P + Adenosine diphosphate; catalyst: Mevalonate kinase (MVK); EC 2.7.1.36; in Cytoplasm
5. Adenosine triphosphate + Mevalonic acid-5P => (S)-5-Diphosphomevalonic acid + Adenosine diphosphate; catalyst: Phosphomevalonate kinase (PMVK); EC 2.7.4.2; in Peroxisome
6. Adenosine triphosphate + (S)-5-Diphosphomevalonic acid => Carbon dioxide + Isopentenyl pyrophosphate + Adenosine diphosphate + Phosphate; catalyst: Diphosphomevalonate decarboxylase (MVD); EC 4.1.1.33; in Cytoplasm
7. Isopentenyl pyrophosphate <=> Dimethylallylpyrophosphate; catalyst: Isopentenyl-diphosphate Delta-isomerase 1 (IDI1); EC 5.3.3.2; in Peroxisome
8. Dimethylallylpyrophosphate + Isopentenyl pyrophosphate => Geranyl-PP + Pyrophosphate; catalyst: Farnesyl pyrophosphate synthase (FDPS), Geranylgeranyl pyrophosphate synthase (GGPS1); in Cytoplasm
9. Isopentenyl pyrophosphate + Geranyl-PP => Farnesyl pyrophosphate + Pyrophosphate; catalyst: Geranylgeranyl pyrophosphate synthase (GGPS1), Farnesyl pyrophosphate synthase (FDPS); in Cytoplasm
10. 2 Farnesyl pyrophosphate + NADPH => Squalene + 2 Pyrophosphate + NADP; catalyst: Squalene synthase (FDFT1); EC 2.5.1.21; in Endoplasmic Reticulum Membrane
11. Oxygen + Squalene + NADPH => Water + (S)-2,3-Epoxysqualene + NADP; catalyst: Squalene monooxygenase (SQLE); EC 1.14.13.132; in Endoplasmic Reticulum Membrane
12. (S)-2,3-Epoxysqualene => Lanosterol; catalyst: Lanosterol synthase (LSS); EC 5.4.99.7; in Cytoplasm
13. Lanosterol + NADPH <=> 24,25-Dihydrolanosterol + NADP; catalyst: Delta(24)-sterol reductase (DHCR24); EC 1.3.1.72; in Endoplasmic Reticulum Membrane
14. Lanosterol + 3 Oxygen + 3 NADPH => 4 Water + Formic acid + 4,4-Dimethylcholesta-8,14,24-trienol + 3 NADP; catalyst: Lanosterol 14-alpha demethylase (CYP51A1); EC 1.14.13.70; in Endoplasmic Reticulum Membrane
15. NADPH + 4,4-Dimethylcholesta-8,14,24-trienol => 4,4-Dimethyl-5a-cholesta-8,24-dien-3-b-ol + NADP; catalyst: Delta(14)-sterol reductase (TM7SF2); EC 1.3.1.70; in Endoplasmic Reticulum Membrane
16. 4,4-Dimethyl-5a-cholesta-8,24-dien-3-b-ol + 3 Oxygen + 3 NADPH => 4 Water + 4a-Methylzymosterol-4-carboxylic acid + 3 NADP; catalyst: Methylsterol monooxygenase 1 (MSMO1); EC 1.14.13.72; in Endoplasmic Reticulum Membrane
17. 4a-Methylzymosterol-4-carboxylic acid + NADP => Carbon dioxide + NADPH + 3-Keto-4-methylzymosterol; catalyst: Sterol-4-alpha-carboxylate 3-dehydrogenase, decarboxylating (NSDHL); EC 1.1.1.170; in Endoplasmic Reticulum Membrane
18. NADPH + 3-Keto-4-methylzymosterol => 4a-Methylzymosterol + NADP; catalyst: 3-keto-steroid reductase (HSD17B7); in Endoplasmic Reticulum Membrane
19. 4a-Methylzymosterol => Zymosterol intermediate 2; spontaneous; in Cytoplasm
20. Zymosterol intermediate 2 + NADPH => 5a-Cholest-8-en-3b-ol + NADP; catalyst: Delta(24)-sterol reductase (DHCR24); EC 1.3.1.72; in Endoplasmic Reticulum Membrane
21. Zymosterol intermediate 2 => 5a-Cholesta-7,24-dien-3b-ol; catalyst: 3-beta-hydroxysteroid-Delta(8),Delta(7)-isomerase (EBP); EC 5.3.3.5; in Endoplasmic Reticulum Membrane
22. 5a-Cholesta-7,24-dien-3b-ol + NADPH <=> Lathosterol + NADP; catalyst: Delta(24)-sterol reductase (DHCR24); EC 1.3.1.72; in Endoplasmic Reticulum Membrane
23. Oxygen + Lathosterol + NADPH <=> 2 Water + 7-Dehydrocholesterol + NADP; catalyst: Lathosterol oxidase (SC5D); EC 1.14.21.6; in Endoplasmic Reticulum Membrane
24. 7-Dehydrocholesterol => Vitamin D3; spontaneous; in Cytoplasm
25. 7-Dehydrocholesterol => 8-Dehydrocholesterol; spontaneous; in Cytoplasm
26. NADPH + 7-Dehydrocholesterol => Cholesterol + NADP; catalyst: 3-beta-hydroxysteroid-Delta(8),Delta(7)-isomerase (EBP); EC 5.3.3.5; in Endoplasmic Reticulum Membrane
27. Cholesterol + Fatty acid => Water + Cholesterol Ester; catalyst: Sterol O-acyltransferase 1 (SOAT1) in Peroxisome, Lysosomal acid lipase/cholesteryl ester hydrolase (LIPA); EC 3.1.1.13; in Lysosome
28. Lathosterol => 5a-Cholest-8-en-3b-ol; catalyst: 3-beta-hydroxysteroid-Delta(8),Delta(7)-isomerase (EBP); EC 5.3.3.5; in Endoplasmic Reticulum Membrane
29. 5a-Cholesta-7,24-dien-3b-ol => 7-Dehydrodesmosterol; in Cytoplasm
30. 7-Dehydrodesmosterol + NADPH <=> 7-Dehydrocholesterol + NADP; catalyst: Delta(24)-sterol reductase (DHCR24); EC 1.3.1.72; in Endoplasmic Reticulum Membrane
31. 7-Dehydrodesmosterol => Desmosterol; in Cytoplasm
32. Desmosterol + NADPH <=> Cholesterol + NADP; catalyst: Delta(24)-sterol reductase (DHCR24); EC 1.3.1.72; in Endoplasmic Reticulum Membrane
33. 4,4-Dimethyl-5a-cholesta-8,24-dien-3-b-ol + NADPH => 4,4-Dimethyl-5a-cholesta-8-en-3b-ol + NADP; catalyst: Delta(24)-sterol reductase (DHCR24); EC 1.3.1.72; in Endoplasmic Reticulum Membrane

## Linked pathways
Butyrate Metabolism (SMP0000073) via Acetoacetyl-CoA; Valine, Leucine, and Isoleucine Degradation (SMP0000032) via Acetyl-CoA; Bile Acid Biosynthesis (SMP0000035) via Cholesterol; Fatty Acid Metabolism (SMP0000051) via Acetyl-CoA; Tryptophan Metabolism (SMP0000063) via Acetyl-CoA; Pyruvate Metabolism (SMP0000060) via Acetoacetyl-CoA, Acetyl-CoA; Steroidogenesis (SMP0000130) via Cholesterol

## Proteins
Squalene monooxygenase (SQLE, Q14534); Lysosomal acid lipase/cholesteryl ester hydrolase (LIPA, P38571); Sterol O-acyltransferase 1 (SOAT1, P35610); Acetyl-CoA acetyltransferase, cytosolic (ACAT2, Q9BWD1); Lanosterol 14-alpha demethylase (CYP51A1, Q16850); Sterol-4-alpha-carboxylate 3-dehydrogenase, decarboxylating (NSDHL, Q15738); Squalene synthase (FDFT1, P37268); Methylsterol monooxygenase 1 (MSMO1, Q15800); Delta(14)-sterol reductase (TM7SF2, O76062); Lathosterol oxidase (SC5D, O75845); Lanosterol synthase (LSS, P48449); 3-keto-steroid reductase (HSD17B7, P56937); Farnesyl pyrophosphate synthase (FDPS, P14324); Geranylgeranyl pyrophosphate synthase (GGPS1, O95749); Mevalonate kinase (MVK, Q03426); Isopentenyl-diphosphate Delta-isomerase 1 (IDI1, Q13907); 3-beta-hydroxysteroid-Delta(8),Delta(7)-isomerase (EBP, Q15125); Delta(24)-sterol reductase (DHCR24, Q15392); Phosphomevalonate kinase (PMVK, Q15126); Diphosphomevalonate decarboxylase (MVD, P53602); 3-hydroxy-3-methylglutaryl-coenzyme A reductase (HMGCR, P04035)

## Metabolites
(S)-2,3-Epoxysqualene; (S)-5-Diphosphomevalonic acid; 24,25-Dihydrolanosterol; 3-Hydroxy-3-methylglutaryl-CoA; 3-Keto-4-methylzymosterol; 4,4-Dimethyl-5a-cholesta-8,24-dien-3-b-ol; 4,4-Dimethyl-5a-cholesta-8-en-3b-ol; 4,4-Dimethylcholesta-8,14,24-trienol; 4a-Methylzymosterol; 4a-Methylzymosterol-4-carboxylic acid; 5a-Cholest-8-en-3b-ol; 5a-Cholesta-7,24-dien-3b-ol; 7-Dehydrocholesterol; 7-Dehydrodesmosterol; 8-Dehydrocholesterol; Acetoacetyl-CoA; Acetyl-CoA; Adenosine diphosphate; Adenosine triphosphate; Carbon dioxide; Cholesterol; Cholesterol Ester; Coenzyme A; Desmosterol; Dimethylallylpyrophosphate; Farnesyl pyrophosphate; Fatty acid; Formic acid; Geranyl-PP; Isopentenyl pyrophosphate; Lanosterol; Lathosterol; Mevalonic acid; Mevalonic acid-5P; NADP; NADPH; Oxygen; Phosphate; Pyrophosphate; Squalene; Vitamin D3; Water; Zymosterol intermediate 2

## References
PMID 12457401, PMID 9450875, PMID 11519011, PMID 21671375, PMID 12602122, PMID 7911016, PMID 14702039, PMID 14574404